Relations of Homo sapiens ACADM in Comparative Toxicogenomics Database, through Pathway Commons
Gene-to-gene relations here were derived automatically, often by joining two papers through a shared chemical. They need not mean that one gene acts on the other.

ACADM has its expression controlled by FGF2 [PMID 37664457]; PPARA [PMID 16197558, 19710929, 19751795]; PPARD [PMID 16197558]; PPARG [PMID 16197558].
ACADM is affected by (-)-epigallocatechin 3-gallate [PMID 22079256]; 2-amino-14,16-dimethyloctadecan-3-ol [PMID 32044396]; 2-methylcholine [PMID 21179406]; 5-methyl-4-oxido-2-pyrazin-4-iumcarboxylic acid [PMID 25352640]; 8'-apo-beta,psi-caroten-8'-al [PMID 17034753]; AICA ribonucleotide [PMID 25743752]; Bisphenol B [PMID 34186270]; Clofop [PMID 16197558]; DDE [PMID 28397872]; Di-n-hexyl phthalate [PMID 33043605]; GW 4064 [PMID 30611723]; GW 501516 [PMID 16197558]; GW 7647 [PMID 30611723, 31628012]; Gold [PMID 36057382]; Lactic Acid [PMID 30851411]; N(alpha)-methyl-L-tryptophan [PMID 31054353]; Resveratrol [PMID 18755807, 19934007, 23557933, 26443543]; acetylsalicylic acid [PMID 25743752]; aflatoxin B1 [PMID 27153756]; aflatoxin M1 [PMID 30928695]; all-trans-retinoic acid [PMID 23830798]; azoxystrobin [PMID 33512557]; benzo[a]pyrene [PMID 27901495]; beta-hexachlorocyclohexane [PMID 28397872]; bis(2-ethylhexyl) phthalate [PMID 19245819, 19850644, 20123618, 21354252, 32325186].
ACADM is affected by bisphenol A [PMID 22194820, 24105817, 30566610, 32763284, 33221593, 34186270 and 2 more]; bisphenol F [PMID 32763284, 34186270]; cadmium dichloride [PMID 24527689]; calcitriol [PMID 16002434]; chromium(6+) [PMID 30690063]; ciglitazone [PMID 16197558]; cisplatin [PMID 27594783]; copper(II) sulfate [PMID 19549813]; cyclosporin A [PMID 20106945, 25562108]; dicrotophos [PMID 28302478]; doxorubicin [PMID 26873546, 29803840]; farnesol [PMID 30611723]; fenofibrate [PMID 11798191, 17690133, 19124612, 24752549, 25572481, 33408297]; isotretinoin [PMID 20436886]; ivermectin [PMID 32959892]; lead(0) [PMID 28903495]; methotrexate [PMID 17400583]; nickel atom [PMID 23195993]; nickel dichloride [PMID 17312168]; oleic acid [PMID 30611723]; paracetamol [PMID 17522070, 29067470]; perfluorooctanoic acid [PMID 16221955, 17681415, 19751795, 21499893, 23626681, 26879310 and 3 more]; picoxystrobin [PMID 33512557]; pirinixic acid [PMID 19710929]; potassium chromate [PMID 22079256].
ACADM is affected by potassium dichromate [PMID 11678601]; pterostilbene [PMID 26443543]; ribonucleotide; valproic acid [PMID 23179753, 28001369, 29501571].